Curated chemical-gene interactions, Comparative Toxicogenomics Database
Organism: Rattus norvegicus

Effects on cell and tissue processes:
- the compound results in decreased regulation of blood pressure, in Blood Vessels (PMID 2977540)

Compound: LF 2-0254 (MeSH C059213)
